Secondary Metabolites: Enterobacterial Common Antigen Biosynthesis 3 (SMP0002060, PW002046)

Organism: Escherichia coli
Category: Metabolite Pathway / Metabolic

Description:
The biosynthesis of a enterobacterial common antigen can begin with a di-trans,octa-cis-undecaprenyl phosphate interacts with a Uridine diphosphate-N-acetylglucosamine through undecaprenyl-phosphate α-N-acetylglucosaminyl transferase resulting in a N-acetyl-α-D-glucosaminyl-diphospho-ditrans,octacis-undecaprenol and a Uridine 5'-monophosphate. The N-acetyl-α-D-glucosaminyl-diphospho-ditrans,octacis-undecaprenol then reacts with an UDP-ManNAcA from the Amino sugar and nucleotide sugar metabolism pathway. This reaction is metabolized by a UDP-N-acetyl-D-mannosaminuronic acid transferase resulting in a uridine 5' diphosphate, a hydrogen ion and a Undecaprenyl N-acetyl-glucosaminyl-N-acetyl-mannosaminuronate-4-acetamido-4,6-dideoxy-D-galactose pyrophosphate. Glucose 1 phosphate can be metabolize by interacting with a hydrogen ion and a thymidine 5-triphosphate by either reacting with a dTDP-glucose pyrophosphorylase or a dTDP-glucose pyrophosphorylase 2 resulting in the release of a pyrophosphate and a dTDP-D-glucose. The latter compound is then dehydrated through an dTDP-glucose 4,6-dehydratase 2 resulting in water and dTDP-4-dehydro-6-deoxy-D-glucose. The latter compound interacts with L-glutamic acid through a dTDP-4-dehydro-6-deoxy-D-glucose transaminase resulting in the release of oxoglutaric acid and dTDP-thomosamine. The latter compound interacts with acetyl-coa through a dTDP-fucosamine acetyltransferase resulting in a Coenzyme A, a hydrogen Ion and a TDP-Fuc4NAc. Undecaprenyl N-acetyl-glucosaminyl-N-acetyl-mannosaminuronate-4-acetamido-4,6-dideoxy-D-galactose pyrophosphate then interacts with a TDP--Fuc4NAc through a 4-acetamido-4,6-dideoxy-D-galactose transferase resulting in a hydrogen ion, a dTDP and a Undecaprenyl N-acetyl-glucosaminyl-N-acetyl-mannosaminuronate-4-acetamido-4,6-dideoxy-D-galactose pyrophosphate. This compound is then transported through a protein wzxE into the periplasmic space so that it can be incorporated into the outer membrane.

Proteins:
Undecaprenyl-phosphate alpha-N-acetylglucosaminyl 1-phosphate transferase (wecA, P0AC78); Lipopolysaccharide biosynthesis protein rffA (wecE, P27833); dTDP-glucose 4,6-dehydratase 2 (rffG, P27830); Probable UDP-N-acetyl-D-mannosaminuronic acid transferase (rffM, P27836); Protein wzxE (wzxE, P0AAA7); 4-alpha-L-fucosyltransferase (wecF, P56258); Lipopolysaccharide biosynthesis protein rffC (rffC, P27832); dTDP-glucose pyrophosphorylase 2 (rffH, P61887)

Metabolites:
Acetyl-CoA; Coenzyme A; Glucose 1-phosphate; Hydrogen Ion; L-Glutamic acid; Oxoglutaric acid; Pyrophosphate; TDP-Glucose; Thymidine 5'-triphosphate; UDP-ManNAcA; Undecaprenyl N-acetyl-glucosaminyl-N-acetyl-mannosaminuronate pyrophosphate; Undecaprenyl N-acetyl-glucosaminyl-N-acetyl-mannosaminuronate-4-acetamido-4,6-dideoxy-D-galactose pyrophosphate; Undecaprenyl phosphate; Undecaprenyl-N-acetyl-α-D-glucosaminyl-pyrophosphate; Uridine 5'-diphosphate; Uridine 5'-monophosphate; Uridine diphosphate-N-acetylglucosamine; Water; dTDP; dTDP-4-acetamido-4,6-dideoxy-D-galactose; dTDP-4-dehydro-6-deoxy-D-glucose; dTDP-D-Fucosamine

Reactions:
1. Thymidine 5'-triphosphate + Hydrogen Ion + Glucose 1-phosphate => TDP-Glucose + Pyrophosphate; catalysed by dTDP-glucose pyrophosphorylase 2 (rffH)
2. TDP-Glucose => Water + dTDP-4-dehydro-6-deoxy-D-glucose; catalysed by dTDP-glucose 4,6-dehydratase 2 (rffG)
3. L-Glutamic acid + dTDP-4-dehydro-6-deoxy-D-glucose => Oxoglutaric acid + dTDP-D-Fucosamine; catalysed by dTDP-4-dehydro-6-deoxy-D-glucose transaminase (wecE)
4. dTDP-D-Fucosamine + Acetyl-CoA => Coenzyme A + Hydrogen Ion + dTDP-4-acetamido-4,6-dideoxy-D-galactose; catalysed by Lipopolysaccharide biosynthesis protein rffC (rffC)
5. Undecaprenyl phosphate + Uridine diphosphate-N-acetylglucosamine => Uridine 5'-monophosphate + Undecaprenyl-N-acetyl-α-D-glucosaminyl-pyrophosphate; catalysed by undecaprenyl-phosphate α-N-acetylglucosaminyl transferase (wecA); EC 2.7.8.33
6. UDP-ManNAcA + Undecaprenyl-N-acetyl-α-D-glucosaminyl-pyrophosphate => Hydrogen Ion + Uridine 5'-diphosphate + Undecaprenyl N-acetyl-glucosaminyl-N-acetyl-mannosaminuronate pyrophosphate; catalysed by Probable UDP-N-acetyl-D-mannosaminuronic acid transferase (rffM)
7. Undecaprenyl N-acetyl-glucosaminyl-N-acetyl-mannosaminuronate pyrophosphate + dTDP-4-acetamido-4,6-dideoxy-D-galactose => Hydrogen Ion + Undecaprenyl N-acetyl-glucosaminyl-N-acetyl-mannosaminuronate-4-acetamido-4,6-dideoxy-D-galactose pyrophosphate + dTDP; catalysed by 4-alpha-L-fucosyltransferase (wecF)
8. Transport: Undecaprenyl N-acetyl-glucosaminyl-N-acetyl-mannosaminuronate-4-acetamido-4,6-dideoxy-D-galactose pyrophosphate [Cytosol] => Undecaprenyl N-acetyl-glucosaminyl-N-acetyl-mannosaminuronate-4-acetamido-4,6-dideoxy-D-galactose pyrophosphate [Periplasmic Space]; transporter: Protein wzxE (wzxE)

Linked pathways:
Secondary Metabolites: Methylerythritol Phosphate and Polyisoprenoid Biosynthesis (SMP0000974) via Undecaprenyl phosphate; Amino Sugar and Nucleotide Sugar Metabolism I (SMP0000905) via UDP-ManNAcA; Galactose Degradation/Leloir Pathway (SMP0000903) via Glucose 1-phosphate

References:
PMID 9811644, PMID 12621029, PMID 1379743, PMID 9278503, PMID 8366065, PMID 11673418, PMID 1722555, PMID 1730666, PMID 11024259, PMID 16738553, PMID 16397293